Peptidyl-diphthamide biosynthesis in Aspergillus fischeri (strain ATCC 1020 / DSM 3700 / CBS 544.65 / FGSC A1164 / JCM 1740 / NRRL 181 / WB 181) (Neosartorya fischeri)

Class: Protein modification

Member: NADH-cytochrome b5 reductase 1, gene cbr1, UniProt A1DHW1, EC 1.6.2.2
  2 Fe(III)-[cytochrome b5] + NADH = 2 Fe(II)-[cytochrome b5] + NAD(+) + H(+) [RHEA:46680]
  2 Fe(3+)-[Dph3] + NADH => 2 Fe(2+)-[Dph3] + NAD(+) + H(+) [RHEA:71231]
  Cofactors: FAD
  Location: Mitochondrion outer membrane; Single-pass membrane protein
  Evidence for the pathway: by similarity
